Rosiglitazone (part 1 of 7)
Mus musculus, Comparative Toxicogenomics Database, MeSH D000077154

Rosiglitazone affects the expression of mRNA:
- Acaa2, Acad10, Acad8, Acad9, Acadl, Acadm, Acads, Acadsb, Acadvl, Acat1, Acat2, Aco2, Acox1, Acsl1, Acsl5, Atp5f1a, Atp5f1b, Atp5f1c, Atp5f1d, Atp5f1e, Atp5mc3, Atp5me, Atp5mf, Atp5mg, Atp5pb, Atp5pd, Atp5pf, Atp5po, Atp6v1e1, Bcs1l, Cidea, Coq8a, Cox15, Cox4i1, Cox5a, Cox5b, Cox6a1, Cox6b1, Cox6c, Cox7a1, Cox7a2, Cox7a2l, Cox7c, Cox8a, Cox8b, Cpt1b, Cpt2, Crat, Cs, Cyc1, Cycs, Decr1, Dlat, Dld, Dlst, Dmac2l, Dnaja3, Ech1, Echs1, Eci1, Ehhadh, Esrra, Etfa, Etfb, Etfdh, Fasn, Fh1, Gabpa, Gabpb1, Grpel1, Grpel2, Hadh, Hadha, Hadhb, Hibch, Hsd17b10, Hsd17b4, Hspa2, Hspa9, Hspd1, Hspe1, Idh3a, Idh3b, Idh3g, Immt, Lipe, Mdh2, Mlycd, Mrpl12, Mrpl13, Mrpl14, Mrpl15, Mrpl16, Mrpl17, Mrpl18, Mrpl19, Mrpl2, Mrpl22, Mrpl24, Mrpl30, Mrpl34, Mrpl35, Mrpl37, Mrpl4, Mrpl40, Mrpl43, Mrpl44, Mrpl45, Mrpl46, Mrpl47, Mrpl48, Mrpl49, Mrpl50, Mrpl51, Mrpl52, Mrpl53, Mrpl55, Mrpl57, Mrpl9, Mrps11, Mrps14, Mrps15, Mrps16, Mrps17, Mrps18a, Mrps18b, Mrps2, Mrps21, Mrps23, Mrps25, Mrps26, Mrps28, Mrps34, Kdg4, Mrps5, Mrps6, Mrps9, Ndufa1, Ndufa10, Ndufa11, Ndufa13, Ndufa2, Ndufa3, Ndufa5, Ndufa6, Ndufa7, Ndufa8, Ndufa9, Ndufab1, Ndufb10 (PMID 22013433)
- Ndufb11, Ndufb2, Ndufb3, Ndufb4, Ndufb5, Ndufb7, Ndufb8, Ndufb9, Ndufc1, Ndufc2, Ndufs1, Ndufs2, Ndufs3, Ndufs4, Ndufs5, Ndufs7, Ndufs8, Ndufv1, Ndufv2, Nrf1, Nrip1, Ogdh, Opa1, Pcx, Pdha1, Pdhb, Pdk1, Pdk2, Pdk3, Pdk4, Pnpla2, Ppara, Ppargc1a, Ppargc1b, Sdha, Sdhb, Sdhc, Sdhd, Slc25a20, Slc25a24, Slc25a25, Slc25a26, Slc25a3, Slc25a5, Slc2a1, Sucla2, Suclg1, Suclg2, Surf1, Tfam, Tfb1m, Tfb2m, Timm10, Timm10b, Timm13, Timm17a, Timm17b, Timm22, Timm23, Timm44, Timm8a1, Timm8b, Timm9, Tomm20, Tomm40, Tomm70a, Ucp1, Ucp2, Ucp3, Uqcr11, Uqcrb, Uqcrc1, Uqcrc2, Uqcrfs1, Uqcrh, Vdac1, Vdac2 (PMID 22013433)
- Cbr3, Gsta4, Gstm1, Gstt1, Gstz1, Hsd11b1, Hsd17b7, Mgst3, Nsdhl, Plin2, Ptges2, Ptgis (PMID 17245590)
- Cebpa, Fabp4, Pparg (PMID 31199990)

Rosiglitazone results in increased expression of mRNA:
- Acadm, Aifm2, Akr1b1, Arxes2, Aspa, Clstn3, Elmod3, Endog, Gsdme, Hadhb, Ifi27l2a, Jam2, Kcnk3, Krt79, Letmd1, Lpcat3, Mcrip2, Mcur1, Mpc2, Mrap, Noct, Pacc1, Parm1, Pcyox1, Plin2, Por, Ppp2r5a, Prxl2a, Rbpms, Reep6, Rxrg, Slc1a5, Slc25a33, Tfrc (PMID 24848799)
- Acadl, Acads, Acadsb, Acadvl, Aco2, Acsl1, Aldh2, Cox7a1, Cox8b, Cs, Cycs, Decr1, Dld, Ephx2, Etfa, Etfb, Etfdh, Hadh, Hspa9, Hspd1, Idh3b, Mdh2, Mmut, Pcx, Ppargc1a, Ucp1 (PMID 15520860)
- Adrb3, Cdkn1a, Cox4i1, Ddit3, Dusp1, Gapdh, Hk2, Hmox1, Ldha, Lonp1, Pdk4, Pgk1, Ppargc1b, Prdx3, Pten, Ptgs2, Sirt1, Sirt3, Sod1, Sod3, Tnf, Vdac1, Xiap (PMID 29910772)
- Acaa1a, Acaa2, Acox1, Atp5pd, Cav1, Crat, Fbp2, Gk, Gpd1, Gyg1, H6pd, Ndufa5, Pdha1, Pdhb, Sdhd, Slc25a20, Taldo1, Ucp2, Uqcrc1 (PMID 17245590)
- Aadac, Acaa1b, Art4, Ca4, Cited1, Cldn1, Cldn23, Cyp2c70, Dmc1, Ehhadh, Elovl4, Fabp3, Glyat, Il17d, Krt1, Pgap4, Tacr3 (PMID 23166672)
- Acly, Aldh1a7, Apoc1, Elovl6, Pon1, Prkar2b, Rbp4, Retn (PMID 26670611)
- Cidec, mt-Cytb, Fosl1, Grsf1, Lpl, mt-Nd1, mt-Nd4 (PMID 11916924)
- Abhd11, Abhd5, Ces1d, Pnpla2, Pnpla3 (PMID 17215164)
- Coq3, Coq9, Phb2, Rarb, Thrb (PMID 30027469)
- Adipoq, Fgf21, Hsd11b1, Nr1h3 (PMID 19452630)
- Pfkl, Pfkm, Pkm, Slc2a1 (PMID 29127035)
- Cd36, Cpt1b, Pck1 (PMID 12554792)
- Dgat2, Slc27a1, Tpi1 (PMID 20723549)
- Egln1, Egln2, Egln3 (PMID 24338020)
- Pparg, Slc2a4, Srebf1 (PMID 18534569)
- Abca1, Abcg1 (PMID 22240665)
- Acaca, Acacb (PMID 20503262)
- Apc2, Eif5a (PMID 21347706)
- Aqp8, Fabp1 (PMID 15735429)
- Arg1, Il10 (PMID 18541527)
- Atp5f1b, Cidea (PMID 22087241)
- Cebpb, Rxra (PMID 29410257)
- Fabp4, Sorbs1 (PMID 10871190)
- Runx2, Sp7 (PMID 15591153)
- Sesn1, Sod2 (PMID 19226370)
- Adipor2 (PMID 16306350)
- Agrp (PMID 25788674)
- Angptl4 (PMID 21622945)
- Cebpa (PMID 12021203)
- Cebpg (PMID 31546122)
- Cfd (PMID 22173916)
- mt-Co2 (PMID 16513826)
- Ednrb (PMID 20516393)
- Elovl3 (PMID 17726147)
- Esrra (PMID 17361034)
- Fasn (PMID 23322813)
- Gys2 (PMID 17437057)
- Lep (PMID 22763116)
- Lifr (PMID 17321000)
- Lipe (PMID 18643838)
- Mgll (PMID 33137425)
- Mrc1 (PMID 31678261)
- Plin1 (PMID 25777084)
- Ppara (PMID 20823565)
- Prdm16 (PMID 28611668)
- Retsat (PMID 19139408)
- Rorc (PMID 9543393)
- Scd1 (PMID 21741058)
- Serpine1 (PMID 21757225)
- Tbc1d4 (PMID 31071387)
- Vegfa (PMID 11334422)
- Vldlr (PMID 19706614)
- Zfp423 (PMID 23086663)

Rosiglitazone results in decreased expression of mRNA:
- Adgre1, Cd68, Nlrp3, Pnpla2, Pycard, Tnf (PMID 33137425)
- Dgat2, Fasn, Ivd, Mccc1, Plpp3, Scd1 (PMID 17245590)
- Bglap, Runx2, Spp1, Wnt10b (PMID 12021203)
- Icam1, Il1b, Il6, Sele (PMID 17394460)
- Adrb3, Ccl2, Ucp1 (PMID 16306350)
- Col3a1, Edn1, Fn1 (PMID 33082140)
- Igf1, Igf1r, Igfbp4 (PMID 17122083)
- Ldha, Me1, Ppargc1a (PMID 17361034)
- Ccnd1, Skp2 (PMID 17077279)
- Dgat1, Slc27a1 (PMID 20723549)
- Nr4a1, Vdr (PMID 30027469)
- Socs3, Vcam1 (PMID 29910772)
- Tgfb2, Tgfb3 (PMID 21531777)
- Alpl (PMID 23086663)
- Cd36 (PMID 18302760)
- Col1a1 (PMID 11916924)
- Cx3cr1 (PMID 19850645)
- Dlk1 (PMID 22763116)
- Dlx5 (PMID 14500573)
- Fabp4 (PMID 21392566)
- Hmgcr (PMID 20503262)
- Il18 (PMID 18541527)
- Lyrm1 (PMID 22110480)
- Myh7 (PMID 28611668)
- Pparg (PMID 18555852)
- Retn (PMID 23563205)
- Sp7 (PMID 25777084)
- Tgfb1 (PMID 16611854)
- Vegfa (PMID 18599600)

Rosiglitazone results in increased expression of protein:
- Acadl, Acadvl, Aco2, Decr1, Dld, Etfa, Etfb, Etfdh, Hspd1, Mdh2, Pcx (PMID 15520860)
- Abca1, Abcg1, Scarb1 (PMID 22240665)
- Apc2, Eif5a, Fabp4 (PMID 21347706)
- Cebpa, Lpl, Srebf1 (PMID 39004236)
- Egln1, Egln2, Egln3 (PMID 24338020)
- Sod2, Trp53 (PMID 19226370)
- Acox1 (PMID 22173916)
- Adipoq (PMID 16306350)
- Aqp8 (PMID 15735429)
- Cdkn1a (PMID 17077279)
- Ctnnb1 (PMID 19621015)
- Ednrb (PMID 20516393)
- Fasn (PMID 26670611)
- Gys2 (PMID 17437057)
- Lcn2 (PMID 32188494)
- Pdk4 (PMID 32522588)
- Pdx1 (PMID 16489446)
- Pnpla2 (PMID 18643838)
- Ppara (PMID 20823565)
- Pparg (PMID 20007851)
- Ppargc1a (PMID 16513826)
- Pten (PMID 16425225)
- Serpine1 (PMID 21757225)
- Slc2a4 (PMID 30445784)
- Ucp1 (PMID 22087241)
- Vldlr (PMID 19706614)

Rosiglitazone affects the expression of protein:
- Acaa1a, Acaa2, Aldh9a1, Cd36, Cpt2, Dld, Eci1, Eno3, Fabp5, Ldhb, Lpl, Pck2, Pfkm, Pklr, Rps27a, Scp2, Ubb, Vdac2 (PMID 21347706)
- Bglap (PMID 18948404)

Rosiglitazone results in decreased expression of protein:
- Ccnb1, Ccnd1 (PMID 17077279)
- Lep, Rbp4 (PMID 30445784)
- Adipoq (PMID 20007851)
- Alpl (PMID 25777084)
- Fabp4 (PMID 28329833)
- Igf1 (PMID 18948404)
- Pck1 (PMID 21847688)
- Pparg (PMID 18555852)
- Serpine1 (PMID 17932317)
- Slc12a2 (PMID 15735429)
- Tnf (PMID 19139408)
- Vegfa (PMID 18599600)

Rosiglitazone results in increased activity of protein:
- Gapdh (PMID 39004236)
- Ppara (PMID 12401884)
- Pparg (PMID 18555852)
- Slc15a1 (PMID 22108913)

Rosiglitazone results in increased phosphorylation of protein:
- Acaca, Akt1, Irs2 (PMID 21847688)

Rosiglitazone affects the localization of protein:
- Foxa2, Pdx1 (PMID 16489446)
- Nr3c1 (PMID 15684043)

Rosiglitazone results in decreased phosphorylation of protein:
- Gsk3b, Irs1, Mapt (PMID 29981415)

Rosiglitazone affects the expression of protein alternative form:
- Acot7, Hsd17b12 (PMID 21347706)

Rosiglitazone results in increased secretion of protein:
- Adipoq (PMID 39955080)
- Apob (PMID 20503262)

Rosiglitazone results in decreased activity of protein:
- Gsk3b (PMID 19621015)
- Stat5b (PMID 30114225)

Rosiglitazone results in increased expression of mRNA alternative form:
- Abcc9 (PMID 20823565)

Rosiglitazone results in increased expression of protein alternative form:
- Abcc9 (PMID 20823565)

Rosiglitazone results in increased metabolism of protein:
- App (PMID 20336061)

Rosiglitazone results in decreased secretion of protein:
- Igf1 (PMID 17122083)

Rosiglitazone results in decreased methylation of promoter:
- Pparg (PMID 30903904)

Interactions in context:
- [Dexamethasone co-treated with Rosiglitazone co-treated with 1-Methyl-3-isobutylxanthine co-treated with INS1 protein] results in increased expression of ABCA1 mRNA (PMID 16054899)
- [Rosiglitazone co-treated with Metformin] results in increased expression of ABCC9 mRNA alternative form (PMID 20823565)
- [Rosiglitazone co-treated with Metformin] results in increased expression of ABCC9 protein alternative form (PMID 20823565)
- Lipopolysaccharides inhibits the reaction [Rosiglitazone results in increased expression of ABCG1 mRNA] (PMID 22240665)
- Lipopolysaccharides inhibits the reaction [Rosiglitazone results in increased expression of ABCG1 protein] (PMID 22240665)
- [Rosiglitazone co-treated with Dexamethasone co-treated with 1-Methyl-3-isobutylxanthine co-treated with INS1 protein] results in increased expression of ACAA2 mRNA (PMID 34323617)
- Rosiglitazone promotes the reaction [[Dietary Fats co-treated with Dietary Sugars] results in increased expression of ACACA mRNA] (PMID 28611668)
- [Dexamethasone co-treated with Rosiglitazone co-treated with 1-Methyl-3-isobutylxanthine co-treated with INS1 protein] results in increased expression of ACSL1 mRNA (PMID 16054899)
- EGF protein inhibits the reaction [[Dexamethasone co-treated with Rosiglitazone co-treated with 1-Methyl-3-isobutylxanthine co-treated with INS1 protein] results in increased expression of ACSL1 mRNA] (PMID 16054899)
- Tetrachlorodibenzodioxin inhibits the reaction [[Dexamethasone co-treated with Rosiglitazone co-treated with 1-Methyl-3-isobutylxanthine co-treated with INS1 protein] results in increased expression of ACSL1 mRNA] (PMID 16054899)
- [Dexamethasone co-treated with Rosiglitazone co-treated with 1-Methyl-3-isobutylxanthine co-treated with INS1 protein] results in increased expression of ACSL4 mRNA (PMID 16054899)
- Rosiglitazone inhibits the reaction [Acrolein results in increased expression of ACSL4 protein] (PMID 34813903)
- Rosiglitazone inhibits the reaction [Cisplatin results in increased expression of ACSL4 protein] (PMID 38056807)
- [Dexamethasone co-treated with Rosiglitazone co-treated with 1-Methyl-3-isobutylxanthine co-treated with INS1 protein] results in decreased expression of ACTA2 mRNA (PMID 16054899)
- Tetrachlorodibenzodioxin promotes the reaction [[Dexamethasone co-treated with Rosiglitazone co-treated with 1-Methyl-3-isobutylxanthine co-treated with INS1 protein] results in decreased expression of ACTA2 mRNA] (PMID 16054899)
- [Dexamethasone co-treated with Rosiglitazone co-treated with 1-Methyl-3-isobutylxanthine co-treated with INS1 protein] results in decreased expression of ACTB mRNA (PMID 16054899)
- Tetrachlorodibenzodioxin promotes the reaction [[Dexamethasone co-treated with Rosiglitazone co-treated with 1-Methyl-3-isobutylxanthine co-treated with INS1 protein] results in decreased expression of ACTB mRNA] (PMID 16054899)
- [Dexamethasone co-treated with Rosiglitazone co-treated with 1-Methyl-3-isobutylxanthine co-treated with INS1 protein] results in decreased expression of ACTC1 mRNA (PMID 16054899)
- Tetrachlorodibenzodioxin promotes the reaction [[Dexamethasone co-treated with Rosiglitazone co-treated with 1-Methyl-3-isobutylxanthine co-treated with INS1 protein] results in decreased expression of ACTC1 mRNA] (PMID 16054899)
- [Dexamethasone co-treated with Rosiglitazone co-treated with 1-Methyl-3-isobutylxanthine co-treated with INS1 protein] results in decreased expression of ACTG2 mRNA (PMID 16054899)
- [Dexamethasone co-treated with Rosiglitazone co-treated with 1-Methyl-3-isobutylxanthine co-treated with INS1 protein] results in increased expression of ADAM12 mRNA (PMID 16054899)
- [Dexamethasone co-treated with Rosiglitazone co-treated with 1-Methyl-3-isobutylxanthine co-treated with INS1 protein] results in increased expression of ADAMTS1 mRNA (PMID 16054899)
- [Rosiglitazone affects the susceptibility to [INS protein co-treated with 1-Methyl-3-isobutylxanthine co-treated with Dexamethasone]] which results in increased expression of ADCY3 mRNA (PMID 29288687)
- NFE2L2 protein affects the reaction [Rosiglitazone results in decreased expression of ADGRE1 mRNA] (PMID 33137425)
- Rosiglitazone inhibits the reaction [[Dietary Fats co-treated with Dietary Sugars] results in increased expression of ADGRE1 mRNA] (PMID 28611668)
- ADIPOQ affects the reaction [Rosiglitazone results in decreased expression of SERPINE1 protein] (PMID 17932317)
- ADIPOQ protein affects the susceptibility to Rosiglitazone (PMID 19940263)
- [Dexamethasone co-treated with Rosiglitazone co-treated with 1-Methyl-3-isobutylxanthine co-treated with INS1 protein] results in increased expression of ADIPOQ mRNA (PMID 16054899)
- dibutyldichlorotin inhibits the reaction [Rosiglitazone results in increased expression of ADIPOQ protein] (PMID 37142754)
- NFE2L2 protein affects the reaction [Rosiglitazone results in increased expression of ADIPOQ mRNA] (PMID 33137425)
- [NFE2L2 protein affects the susceptibility to Rosiglitazone] which affects the expression of ADIPOQ mRNA (PMID 33137425)
- [Rosiglitazone co-treated with 1-Methyl-3-isobutylxanthine co-treated with Dexamethasone co-treated with INS1 protein] results in increased expression of ADIPOQ mRNA (PMID 23086663)
- [Rosiglitazone co-treated with Dexamethasone co-treated with 1-Methyl-3-isobutylxanthine co-treated with INS1 protein] results in increased expression of ADIPOQ mRNA (PMID 34323617)
- [Rosiglitazone co-treated with Dexamethasone co-treated with 1-Methyl-3-isobutylxanthine co-treated with INS1 protein] results in increased secretion of ADIPOQ protein (PMID 34323617)
- [Rosiglitazone co-treated with Dietary Fats co-treated with Dietary Sugars] results in increased expression of ADIPOQ protein (PMID 28611668)
- [Rosiglitazone co-treated with pirinixic acid] results in increased expression of ADIPOQ protein (PMID 16306350)
- Rosiglitazone inhibits the reaction [[Dietary Fats co-treated with Dietary Sugars] results in decreased expression of ADIPOQ mRNA] (PMID 28611668)
- Rosiglitazone inhibits the reaction [Ethanol results in decreased expression of ADIPOQ mRNA] (PMID 20007851)
- Rosiglitazone inhibits the reaction [Ethanol results in decreased expression of ADIPOQ protein] (PMID 20007851)
- Rosiglitazone inhibits the reaction [Ethanol results in decreased expression of ADIPOQ protein alternative form] (PMID 20007851)
- Rosiglitazone inhibits the reaction [Nelfinavir results in decreased secretion of ADIPOQ protein] (PMID 15865214)
- Rosiglitazone inhibits the reaction [Ritonavir results in decreased secretion of ADIPOQ protein] (PMID 15865214)
- Rosiglitazone inhibits the reaction [Saquinavir results in decreased secretion of ADIPOQ protein] (PMID 15865214)
- Rosiglitazone promotes the reaction [[INS protein co-treated with Dexamethasone co-treated with 1-Methyl-3-isobutylxanthine] results in increased expression of ADIPOQ mRNA] (PMID 28595985)
- Tetrachlorodibenzodioxin inhibits the reaction [[Dexamethasone co-treated with Rosiglitazone co-treated with 1-Methyl-3-isobutylxanthine co-treated with INS1 protein] results in increased expression of ADIPOQ mRNA] (PMID 16054899)
- triphenyltin chloride inhibits the reaction [Rosiglitazone results in increased expression of ADIPOQ protein] (PMID 37142754)
- Tungsten promotes the reaction [Rosiglitazone results in increased expression of ADIPOQ mRNA] (PMID 26865663)
- [Rosiglitazone co-treated with Ethanol] results in increased expression of ADIPOR1 mRNA (PMID 20007851)
- [Rosiglitazone co-treated with Ethanol] results in increased expression of ADIPOR2 mRNA (PMID 20007851)
- Rosiglitazone inhibits the reaction [Linoleic Acids, Conjugated results in decreased expression of ADIPOR2 mRNA] (PMID 17322064)
- [Dexamethasone co-treated with Rosiglitazone co-treated with 1-Methyl-3-isobutylxanthine co-treated with INS1 protein] results in decreased expression of ADM mRNA (PMID 16054899)
- [Dexamethasone co-treated with Rosiglitazone co-treated with 1-Methyl-3-isobutylxanthine co-treated with INS1 protein] results in increased expression of ADRB2 mRNA (PMID 16054899)
- disodium (R,R)-5-(2-((2-(3-chlorophenyl)-2-hydroxyethyl)-amino)propyl)-1,3-benzodioxole-2,3-dicarboxylate inhibits the reaction [Rosiglitazone results in increased expression of ADRB3 mRNA] (PMID 29910772)
- [Rosiglitazone co-treated with 1-Methyl-3-isobutylxanthine co-treated with Dexamethasone co-treated with INS1 protein] results in increased expression of ADRB3 mRNA (PMID 32417366)
- [Rosiglitazone co-treated with 1-Methyl-3-isobutylxanthine co-treated with Dexamethasone co-treated with INS1 protein] results in increased expression of ADRB3 protein (PMID 32417366)
- [Dexamethasone co-treated with Rosiglitazone co-treated with 1-Methyl-3-isobutylxanthine co-treated with INS1 protein] results in increased expression of AGT mRNA (PMID 16054899)
- Rosiglitazone inhibits the reaction [AGT protein results in increased expression of TLR4 mRNA] (PMID 19778788)
- Rosiglitazone inhibits the reaction [AGT protein results in increased expression of TLR4 protein] (PMID 19778788)
- [Dexamethasone co-treated with Rosiglitazone co-treated with 1-Methyl-3-isobutylxanthine co-treated with INS1 protein] results in decreased expression of AHR mRNA (PMID 16054899)
- [Tetrachlorodibenzodioxin co-treated with EGF protein] inhibits the reaction [[Dexamethasone co-treated with Rosiglitazone co-treated with 1-Methyl-3-isobutylxanthine co-treated with INS1 protein] results in decreased expression of AHR mRNA] (PMID 16054899)
- Tetrachlorodibenzodioxin inhibits the reaction [[Dexamethasone co-treated with Rosiglitazone co-treated with 1-Methyl-3-isobutylxanthine co-treated with INS1 protein] results in decreased expression of AHR mRNA] (PMID 16054899)
- [Dexamethasone co-treated with Rosiglitazone co-treated with 1-Methyl-3-isobutylxanthine co-treated with INS1 protein] results in decreased expression of AKAP12 mRNA (PMID 16054899)
- Rosiglitazone inhibits the reaction [Methamphetamine results in decreased phosphorylation of AKT1 protein] (PMID 29981415)
- Rosiglitazone promotes the reaction [INS1 protein results in decreased phosphorylation of AKT1 protein] (PMID 36933777)
- [Rosiglitazone results in increased activity of PPARG protein] inhibits the reaction [Triclosan results in decreased phosphorylation of AKT1 protein] (PMID 28973666)
- [Dexamethasone co-treated with Rosiglitazone co-treated with 1-Methyl-3-isobutylxanthine co-treated with INS1 protein] results in increased expression of ALDH1A7 mRNA (PMID 16054899)
- [Dexamethasone co-treated with Rosiglitazone co-treated with 1-Methyl-3-isobutylxanthine co-treated with INS1 protein] results in increased expression of ANGPTL4 mRNA (PMID 16054899)
- [Tetrachlorodibenzodioxin co-treated with EGF protein] inhibits the reaction [[Dexamethasone co-treated with Rosiglitazone co-treated with 1-Methyl-3-isobutylxanthine co-treated with INS1 protein] results in increased expression of ANGPTL4 mRNA] (PMID 16054899)
- Tetrachlorodibenzodioxin inhibits the reaction [[Dexamethasone co-treated with Rosiglitazone co-treated with 1-Methyl-3-isobutylxanthine co-treated with INS1 protein] results in increased expression of ANGPTL4 mRNA] (PMID 16054899)
- [Dexamethasone co-treated with Rosiglitazone co-treated with 1-Methyl-3-isobutylxanthine co-treated with INS1 protein] results in decreased expression of ANXA3 mRNA (PMID 16054899)
- [Dexamethasone co-treated with Rosiglitazone co-treated with 1-Methyl-3-isobutylxanthine co-treated with INS1 protein] results in decreased expression of ANXA6 mRNA (PMID 16054899)
- [Dexamethasone co-treated with Rosiglitazone co-treated with 1-Methyl-3-isobutylxanthine co-treated with INS1 protein] results in increased expression of APCDD1 mRNA (PMID 16054899)
- Rosiglitazone inhibits the reaction [APP protein binds to APP protein] (PMID 19621015)
- Rosiglitazone affects the reaction [[Methionine deficiency co-treated with Choline deficiency co-treated with Dietary Fats] affects the expression of ARG1 mRNA] (PMID 31678261)
- Rosiglitazone promotes the reaction [[Selenium co-treated with IL4 protein] results in increased activity of ARG1 protein] (PMID 21775527)
- [Dexamethasone co-treated with Rosiglitazone co-treated with 1-Methyl-3-isobutylxanthine co-treated with INS1 protein] results in decreased expression of ARHGAP5 mRNA (PMID 16054899)
- EGF protein inhibits the reaction [[Dexamethasone co-treated with Rosiglitazone co-treated with 1-Methyl-3-isobutylxanthine co-treated with INS1 protein] results in decreased expression of ARHGAP5 mRNA] (PMID 16054899)
- Tetrachlorodibenzodioxin inhibits the reaction [[Dexamethasone co-treated with Rosiglitazone co-treated with 1-Methyl-3-isobutylxanthine co-treated with INS1 protein] results in decreased expression of ARHGAP5 mRNA] (PMID 16054899)
- Rosiglitazone inhibits the reaction [Cisplatin results in increased expression of BAX protein] (PMID 38056807)
- Rosiglitazone inhibits the reaction [Cisplatin results in decreased expression of BCL2 protein] (PMID 38056807)
- Rosiglitazone inhibits the reaction [[Ascorbic Acid co-treated with beta-glycerophosphoric acid co-treated with Dexamethasone co-treated with INS protein] results in increased expression of BGLAP mRNA] (PMID 32473317)
- [Dexamethasone co-treated with Rosiglitazone co-treated with 1-Methyl-3-isobutylxanthine co-treated with INS1 protein] results in decreased expression of BMP4 mRNA (PMID 16054899)
- [Dexamethasone co-treated with Rosiglitazone co-treated with 1-Methyl-3-isobutylxanthine co-treated with INS1 protein] results in decreased expression of CACNA2D1 mRNA (PMID 16054899)
- [Dexamethasone co-treated with Rosiglitazone co-treated with 1-Methyl-3-isobutylxanthine co-treated with INS1 protein] results in decreased expression of CALML4 mRNA (PMID 16054899)
- EGF protein inhibits the reaction [[Dexamethasone co-treated with Rosiglitazone co-treated with 1-Methyl-3-isobutylxanthine co-treated with INS1 protein] results in decreased expression of CALML4 mRNA] (PMID 16054899)
- Tetrachlorodibenzodioxin inhibits the reaction [[Dexamethasone co-treated with Rosiglitazone co-treated with 1-Methyl-3-isobutylxanthine co-treated with INS1 protein] results in decreased expression of CALML4 mRNA] (PMID 16054899)
- [Dexamethasone co-treated with Rosiglitazone co-treated with 1-Methyl-3-isobutylxanthine co-treated with INS1 protein] results in increased expression of CAT mRNA (PMID 16054899)
- [Dexamethasone co-treated with Rosiglitazone co-treated with 1-Methyl-3-isobutylxanthine co-treated with INS1 protein] results in decreased expression of CAV1 mRNA (PMID 16054899)
- Rosiglitazone inhibits the reaction [Toluene 2,4-Diisocyanate results in increased expression of CCL11 protein] (PMID 17015710)
- [Dexamethasone co-treated with Rosiglitazone co-treated with 1-Methyl-3-isobutylxanthine co-treated with INS1 protein] results in increased expression of CCL17 mRNA (PMID 16054899)
- [Dexamethasone co-treated with Rosiglitazone co-treated with 1-Methyl-3-isobutylxanthine co-treated with INS1 protein] results in decreased expression of CCL2 mRNA (PMID 16054899)
- Rosiglitazone inhibits the reaction [Bleomycin results in increased expression of CCL2 protein] (PMID 19147827)
- Rosiglitazone inhibits the reaction [Ceruletide results in increased expression of CCL2 mRNA] (PMID 17463185)
- Rosiglitazone inhibits the reaction [[Dietary Fats co-treated with Dietary Sugars] results in increased expression of CCL2 mRNA] (PMID 28611668)
- Rosiglitazone inhibits the reaction [[Dietary Fats co-treated with Dietary Sugars] results in increased expression of CCL2 protein] (PMID 28611668)
- Rosiglitazone inhibits the reaction [Ethanol results in increased expression of CCL2 mRNA] (PMID 22173916)
- [Tetrachlorodibenzodioxin co-treated with EGF protein] inhibits the reaction [[Dexamethasone co-treated with Rosiglitazone co-treated with 1-Methyl-3-isobutylxanthine co-treated with INS1 protein] results in decreased expression of CCL2 mRNA] (PMID 16054899)
- Tetrachlorodibenzodioxin inhibits the reaction [[Dexamethasone co-treated with Rosiglitazone co-treated with 1-Methyl-3-isobutylxanthine co-treated with INS1 protein] results in decreased expression of CCL2 mRNA] (PMID 16054899)
- Rosiglitazone inhibits the reaction [Toluene 2,4-Diisocyanate results in increased expression of CCL5 protein] (PMID 17015710)
- [Dexamethasone co-treated with Rosiglitazone co-treated with 1-Methyl-3-isobutylxanthine co-treated with INS1 protein] results in decreased expression of CCL7 mRNA (PMID 16054899)
- Rosiglitazone inhibits the reaction [[Dietary Fats co-treated with Choline deficiency co-treated with Methionine deficiency] results in increased expression of CCN2 mRNA] (PMID 18991162)
- Rosiglitazone inhibits the reaction [[Dietary Fats co-treated with Choline deficiency co-treated with Methionine deficiency] results in increased expression of CCN2 protein] (PMID 18991162)
- [Dexamethasone co-treated with Rosiglitazone co-treated with 1-Methyl-3-isobutylxanthine co-treated with INS1 protein] results in decreased expression of CCN5 mRNA (PMID 16054899)
- [Tetrachlorodibenzodioxin co-treated with EGF protein] inhibits the reaction [[Dexamethasone co-treated with Rosiglitazone co-treated with 1-Methyl-3-isobutylxanthine co-treated with INS1 protein] results in decreased expression of CCN5 mRNA] (PMID 16054899)
- Tetrachlorodibenzodioxin inhibits the reaction [[Dexamethasone co-treated with Rosiglitazone co-treated with 1-Methyl-3-isobutylxanthine co-treated with INS1 protein] results in decreased expression of CCN5 mRNA] (PMID 16054899)
- [Dexamethasone co-treated with Rosiglitazone co-treated with 1-Methyl-3-isobutylxanthine co-treated with INS1 protein] results in decreased expression of CCND1 mRNA (PMID 16054899)
- alisol B inhibits the reaction [Rosiglitazone promotes the reaction [Palmitates results in increased expression of CD36 mRNA]] (PMID 35745142)
- [Dietary Fats co-treated with Rosiglitazone] results in increased expression of CD36 mRNA (PMID 18276752)
- [Rosiglitazone co-treated with Dietary Fats co-treated with Dietary Sugars] results in increased expression of CD36 mRNA (PMID 28611668)
- Rosiglitazone inhibits the reaction [[Dietary Fats co-treated with Cholesterol] results in increased expression of CD36 mRNA] (PMID 18302760)
- Rosiglitazone inhibits the reaction [Ethanol results in decreased expression of CD36 mRNA] (PMID 22173916)
- Rosiglitazone inhibits the reaction [Linoleic Acids, Conjugated results in decreased expression of CD36 mRNA] (PMID 17322064)
- Rosiglitazone promotes the reaction [[Dietary Fats co-treated with Dietary Sugars] results in increased expression of CD36 mRNA] (PMID 28611668)
- Rosiglitazone promotes the reaction [Palmitates results in increased expression of CD36 mRNA] (PMID 35745142)
